Av/b3 integrin
Type: complex
Organism: Homo sapiens
Identifier: SIGNOR-C177
Members: ITGB3, ITGAV

Targets:
1. Av/b3 integrin (complex) up-regulates Cell_adhesion (phenotype) (indirect). PMID 25388208
2. Av/b3 integrin (complex) up-regulates the activity of PTK2 (indirect). PMID 15688067
3. Av/b3 integrin (complex) up-regulates the activity of KRAS by binding. PMID 32745890
4. Av/b3 integrin (complex) up-regulates the activity of TGFB1 by binding. PMID 21900405